(S)-salsolinol (Homo sapiens): relations recorded in Recon X
These relations were computed from reaction records, so a cited paper may support only one of the underlying steps.

(S)-salsolinol is produced from acetaldehyde [PMID 8891913, 10556560]; dopaminium(1+) [PMID 8891913, 10556560].
(S)-salsolinol is used to produce (-)-Salsoline [PMID 8891913, 10556560]; (R)-1,2-dimethyl-5,6-dihydroxy-tetrahydroisoquinoline [PMID 11008878]; (S)-N-Methylsalsolinol [PMID 8891913, 10556560]; S-adenosyl-L-homocysteine [PMID 8891913, 10556560, 11008878]; acetaldehyde [PMID 8891913, 10556560]; dopaminium(1+) [PMID 8891913, 10556560].
(S)-salsolinol reacts with S-adenosyl-L-methionine [PMID 8891913, 10556560, 11008878].